CMP-N-glycoloylneuraminate biosynthesis

Source: MetaCyc pathway diagram

Processes:
1. 2 H+ + CMP-N-acetyl-β-neuraminate + O2 + 2 a ferrocytochrome b5 => H2O + 2 a ferricytochrome b5 + CMP-N-glycoloyl-β-neuraminate
   catalysed by: cytidine monophosphate-N-acetylneuraminate hydroxylase system (NADH-cytochrome b5 reductase, Cmah) (inhibited by o-phenanthroline)

Identifier: PWY-6144
